Relations of Homo sapiens DOCK2 in Comparative Toxicogenomics Database, through Pathway Commons
This database curates links between chemicals and genes. Its gene-to-gene pairs are inferred by rule, often only because both genes are linked to the same chemical, so the cited papers may not show a direct effect.

DOCK2 has its expression controlled by NOG [PMID 27188386]; TGFB1 [PMID 30165855].
DOCK2 is affected by 17beta-estradiol [PMID 30165855, 31614463]; 3,3',5,5'-tetrabromobisphenol A [PMID 31675489]; 4,4'-sulfonyldiphenol [PMID 31601247]; Arsenic [PMID 25304211]; aflatoxin B1 [PMID 27153756, 30157460]; aristolochic acid A [PMID 33212167]; benzo[a]pyrene [PMID 20064835, 20498004, 21569818, 22610609, 27901495]; bisphenol A [PMID 31601247]; calcitriol [PMID 26485663]; choline [PMID 17616785]; cisplatin [PMID 27392435]; cyclosporin A [PMID 33631201]; dorsomorphin [PMID 27188386]; entinostat [PMID 26272509, 27188386]; formaldehyde [PMID 23649840]; lead(0) [PMID 19921347]; nickel atom [PMID 25583101]; rotenone [PMID 28374803, 29955902]; silicon dioxide [PMID 25895662]; sodium arsenite [PMID 28589171]; sodium dichromate [PMID 17685462]; tert-butyl hydroperoxide [PMID 15336504]; trichostatin A [PMID 24935251]; valproic acid [PMID 24935251, 25979313, 28001369].